One subsystem of Curated model of A. baumannii AB5075 (BioModels MODEL2406250009), a genome-scale metabolic model of Acinetobacter baumannii AB5075: 4 reactions and 3 genes.
The model assigns no subsystems; reactions are grouped by the KEGG pathway of their KEGG reaction, so a group may be only a fragment of its pathway.

reaction | equation | compartment | EC | gene rule | PMID
Aldehyde dehydrogenase (phenylacetaldehyde, NAD) | H2O + NAD+ + Phenylacetaldehyde ⇌ 2 H+ + NADH + Phenylacetic acid | cytosol | 1.2.1.5, 1.2.1.39 | ABUW_1869 | -
Homogentisateoxygen 1 2 oxidoreductase  decyclizing | O2 + Homogentisate → H+ + 4 Maleylacetoacetate | cytosol | 1.13.11.5 | - | -
Maleylacetoacetate isomerase | 4 Maleylacetoacetate → 4 Fumarylacetoacetate | cytosol | 5.2.1.2 | ABUW_0069 | -
Fumarylacetoacetase | H2O + 4 Fumarylacetoacetate → Acetoacetate + Fumarate + H+ | cytosol | 3.7.1.2 | ABUW_0070 | -

Subsystem: Styrene degradation